# Borneol
KEGG compound C01411

Properties:
- Formula: C10H18O
- Exact mass: 154.1358
- Mol weight: 154.25

Classification:
- Lipids > PR  Prenol lipids > PR01 Isoprenoids > PR0102 C10 isoprenoids (monoterpenes) > PR010212 Bicyclic monoterpenoids
- Phytochemical compounds > Terpenoids > Monoterpenoids (C10) > Cyclic monoterpenes

Comment:
- (+)-Borneol
- (-)-Borneol

Cross-references:
- CAS: 507-70-0
- PubChem: 4599
- ChEBI: 28093
- KNApSAcK: C00003028
- NIKKAJI: J447.711A
